Folic Acid (part 31 of 43)
Mus musculus, Comparative Toxicogenomics Database, MeSH D005492

- [1,2-Dimethylhydrazine co-treated with Folic Acid] results in decreased expression of RABGEF1 mRNA (PMID 22206623)
- [1,2-Dimethylhydrazine co-treated with Folic Acid] results in increased expression of RABL6 mRNA (PMID 22206623)
- [1,2-Dimethylhydrazine co-treated with Folic Acid] results in decreased expression of RAC1 mRNA (PMID 22206623)
- [Methionine deficiency co-treated with Choline deficiency co-treated with Folic Acid deficiency] results in increased expression of RAC2 mRNA (PMID 20938992)
- [1,2-Dimethylhydrazine co-treated with Folic Acid] results in decreased expression of RAC3 mRNA (PMID 22206623)
- [1,2-Dimethylhydrazine co-treated with Folic Acid] results in decreased expression of RAD17 mRNA (PMID 22206623)
- [Methionine deficiency co-treated with Choline deficiency co-treated with Folic Acid deficiency] results in decreased methylation of and results in increased expression of RAD23B (PMID 20938992)
- [Methionine deficiency co-treated with Choline deficiency co-treated with Folic Acid deficiency] results in decreased methylation of RAD23B gene (PMID 20938992)
- Folic Acid inhibits the reaction [1,2-Dimethylhydrazine results in increased expression of RAD50 mRNA] (PMID 22206623)
- [Methionine deficiency co-treated with Choline deficiency co-treated with Folic Acid deficiency] results in decreased methylation of and results in increased expression of RAD51 (PMID 20938992)
- [Methionine deficiency co-treated with Choline deficiency co-treated with Folic Acid deficiency] results in decreased methylation of RAD51 gene (PMID 20938992)
- [Methionine deficiency co-treated with Choline deficiency co-treated with Folic Acid deficiency] results in increased expression of RAD51 mRNA (PMID 20938992)
- [Methionine deficiency co-treated with Choline deficiency co-treated with Folic Acid deficiency] results in increased expression of RAD51AP1 mRNA (PMID 20938992)
- [Methionine deficiency co-treated with Choline deficiency co-treated with Folic Acid deficiency] results in increased expression of RAD9B mRNA (PMID 20938992)
- [1,2-Dimethylhydrazine co-treated with Folic Acid] results in decreased expression of RAE1 mRNA (PMID 22206623)
- [1,2-Dimethylhydrazine co-treated with Folic Acid] results in increased expression of RAF1 mRNA (PMID 22206623)
- [1,2-Dimethylhydrazine co-treated with Folic Acid] results in increased expression of RAI14 mRNA (PMID 22206623)
- [1,2-Dimethylhydrazine co-treated with Folic Acid] results in decreased expression of RALA mRNA (PMID 22206623)
- [1,2-Dimethylhydrazine co-treated with Folic Acid] results in decreased expression of RALB mRNA (PMID 22206623)
- [1,2-Dimethylhydrazine co-treated with Folic Acid] results in decreased expression of RALBP1 mRNA (PMID 22206623)
- [1,2-Dimethylhydrazine co-treated with Folic Acid] results in decreased expression of RALGAPA1 mRNA (PMID 22206623)
- [1,2-Dimethylhydrazine co-treated with Folic Acid] results in decreased expression of RALGDS mRNA (PMID 22206623)
- [Methionine deficiency co-treated with Choline deficiency co-treated with Folic Acid deficiency] results in increased expression of RALGDS mRNA (PMID 20938992)
- [1,2-Dimethylhydrazine co-treated with Folic Acid] results in decreased expression of RAMAC mRNA (PMID 22206623)
- [1,2-Dimethylhydrazine co-treated with Folic Acid] results in decreased expression of RAMP1 mRNA (PMID 22206623)
- [Methionine deficiency co-treated with Choline deficiency co-treated with Folic Acid deficiency] results in increased expression of RAMP1 mRNA (PMID 20938992)
- [Methionine deficiency co-treated with Choline deficiency co-treated with Folic Acid deficiency] results in decreased methylation of RAMP2 gene (PMID 20938992)
- [1,2-Dimethylhydrazine co-treated with Folic Acid] results in decreased expression of RAN mRNA (PMID 22206623)
- [Methionine deficiency co-treated with Choline deficiency co-treated with Folic Acid deficiency] results in decreased methylation of RANBP2 gene (PMID 20938992)
- [1,2-Dimethylhydrazine co-treated with Folic Acid] results in increased expression of RANBP3 mRNA (PMID 22206623)
- [Methionine deficiency co-treated with Choline deficiency co-treated with Folic Acid deficiency] results in decreased methylation of RANBP6 gene (PMID 20938992)
- Folic Acid inhibits the reaction [1,2-Dimethylhydrazine results in increased expression of RANGAP1 mRNA] (PMID 22206623)
- [1,2-Dimethylhydrazine co-treated with Folic Acid] results in decreased expression of RANGRF mRNA (PMID 22206623)
- Folic Acid inhibits the reaction [1,2-Dimethylhydrazine results in decreased expression of RAP1B mRNA] (PMID 22206623)
- [Methionine deficiency co-treated with Choline deficiency co-treated with Folic Acid deficiency] results in decreased methylation of and results in increased expression of RAP1GAP2 (PMID 20938992)
- [Methionine deficiency co-treated with Choline deficiency co-treated with Folic Acid deficiency] results in decreased methylation of RAP1GAP2 gene (PMID 20938992)
- [Methionine deficiency co-treated with Choline deficiency co-treated with Folic Acid deficiency] results in increased expression of RAP1GAP2 mRNA (PMID 20938992)
- [1,2-Dimethylhydrazine co-treated with Folic Acid] results in decreased expression of RAP2A mRNA (PMID 22206623)
- [Methionine deficiency co-treated with Choline deficiency co-treated with Folic Acid deficiency] results in increased expression of RAP2B mRNA (PMID 20938992)
- [Methionine deficiency co-treated with Choline deficiency co-treated with Folic Acid deficiency] results in decreased methylation of RAP2C gene (PMID 20938992)
- [1,2-Dimethylhydrazine co-treated with Folic Acid] results in decreased expression of RAPGEF3 mRNA (PMID 22206623)
- [Methionine deficiency co-treated with Choline deficiency co-treated with Folic Acid deficiency] results in increased methylation of RAPGEF5 gene (PMID 20938992)
- [1,2-Dimethylhydrazine co-treated with Folic Acid] results in increased expression of RAPH1 mRNA (PMID 22206623)
- [Methionine deficiency co-treated with Choline deficiency co-treated with Folic Acid deficiency] results in increased methylation of RARA gene (PMID 20938992)
- [Methionine deficiency co-treated with Choline deficiency co-treated with Folic Acid deficiency] results in increased expression of RASA2 mRNA (PMID 20938992)
- [1,2-Dimethylhydrazine co-treated with Folic Acid] results in increased expression of RASA3 mRNA (PMID 22206623)
- [1,2-Dimethylhydrazine co-treated with Folic Acid] results in decreased expression of RASA4 mRNA (PMID 22206623)
- [Methionine deficiency co-treated with Choline deficiency co-treated with Folic Acid deficiency] results in increased expression of RASA4 mRNA (PMID 20938992)
- [Methionine deficiency co-treated with Choline deficiency co-treated with Folic Acid deficiency] results in increased expression of RASAL1 mRNA (PMID 20938992)
- [Methionine deficiency co-treated with Choline deficiency co-treated with Folic Acid deficiency] results in increased expression of RASD1 mRNA (PMID 20938992)
- [Methionine deficiency co-treated with Choline deficiency co-treated with Folic Acid deficiency] results in increased methylation of RASEF gene (PMID 20938992)
- [Methionine deficiency co-treated with Choline deficiency co-treated with Folic Acid deficiency] results in decreased methylation of RASGRP2 gene (PMID 20938992)
- [Methionine deficiency co-treated with Choline deficiency co-treated with Folic Acid deficiency] results in increased methylation of RASIP1 gene (PMID 20938992)
- [Methionine deficiency co-treated with Choline deficiency co-treated with Folic Acid deficiency] results in increased expression of RASL11A mRNA (PMID 20938992)
- [Methionine deficiency co-treated with Choline deficiency co-treated with Folic Acid deficiency] results in increased expression of RASL11B mRNA (PMID 20938992)
- [1,2-Dimethylhydrazine co-treated with Folic Acid] results in decreased expression of RASL2-9 mRNA (PMID 22206623)
- [1,2-Dimethylhydrazine co-treated with Folic Acid] results in increased expression of RASSF1 mRNA (PMID 22206623)
- [1,2-Dimethylhydrazine co-treated with Folic Acid] results in increased expression of RASSF2 mRNA (PMID 22206623)
- [Methionine deficiency co-treated with Choline deficiency co-treated with Folic Acid deficiency] results in increased methylation of RASSF2 gene (PMID 20938992)
- [1,2-Dimethylhydrazine co-treated with Folic Acid] results in decreased expression of RASSF3 mRNA (PMID 22206623)
- [Methionine deficiency co-treated with Choline deficiency co-treated with Folic Acid deficiency] results in decreased expression of RASSF3 mRNA (PMID 20938992)
- [Methionine deficiency co-treated with Choline deficiency co-treated with Folic Acid deficiency] results in increased expression of RASSF4 mRNA (PMID 20938992)
- [Methionine deficiency co-treated with Choline deficiency co-treated with Folic Acid deficiency] results in decreased methylation of RASSF5 gene (PMID 20938992)
- [1,2-Dimethylhydrazine co-treated with Folic Acid] results in decreased expression of RASSF7 mRNA (PMID 22206623)
- [Methionine deficiency co-treated with Choline deficiency co-treated with Folic Acid deficiency] results in increased expression of RASSF9 mRNA (PMID 20938992)
- Folic Acid inhibits the reaction [1,2-Dimethylhydrazine results in decreased expression of RB1 mRNA] (PMID 22206623)
- [Methionine deficiency co-treated with Choline deficiency co-treated with Folic Acid deficiency] results in decreased expression of RBBP4 mRNA (PMID 20938992)
- [1,2-Dimethylhydrazine co-treated with Folic Acid] results in decreased expression of RBBP7 mRNA (PMID 22206623)
- [1,2-Dimethylhydrazine co-treated with Folic Acid] results in decreased expression of RBBP8 mRNA (PMID 22206623)
- [1,2-Dimethylhydrazine co-treated with Folic Acid] results in decreased expression of RBFOX2 mRNA (PMID 22206623)
- Folic Acid inhibits the reaction [sodium arsenite results in decreased expression of RBFOX3 protein] (PMID 39720976)
- [1,2-Dimethylhydrazine co-treated with Folic Acid] results in decreased expression of RBIS mRNA (PMID 22206623)
- [1,2-Dimethylhydrazine co-treated with Folic Acid] results in decreased expression of RBKS mRNA (PMID 22206623)
- [1,2-Dimethylhydrazine co-treated with Folic Acid] results in decreased expression of RBL1 mRNA (PMID 22206623)
- [1,2-Dimethylhydrazine co-treated with Folic Acid] results in decreased expression of RBM12B2 mRNA (PMID 22206623)
- [Doxorubicin co-treated with Folic Acid] results in increased expression of RBM12B2 mRNA (PMID 28608983)
- [Methionine deficiency co-treated with Choline deficiency co-treated with Folic Acid deficiency] results in increased methylation of RBM13 gene (PMID 20938992)
- [1,2-Dimethylhydrazine co-treated with Folic Acid] results in decreased expression of RBM14 mRNA (PMID 22206623)
- [Methionine deficiency co-treated with Choline deficiency co-treated with Folic Acid deficiency] results in increased methylation of RBM14 gene (PMID 20938992)
- [Methionine deficiency co-treated with Choline deficiency co-treated with Folic Acid deficiency] results in increased methylation of RBM15 gene (PMID 20938992)
- [1,2-Dimethylhydrazine co-treated with Folic Acid] results in decreased expression of RBM17 mRNA (PMID 22206623)
- [1,2-Dimethylhydrazine co-treated with Folic Acid] results in decreased expression of RBM18 mRNA (PMID 22206623)
- [1,2-Dimethylhydrazine co-treated with Folic Acid] results in decreased expression of RBM19 mRNA (PMID 22206623)
- [Methionine deficiency co-treated with Choline deficiency co-treated with Folic Acid deficiency] results in decreased methylation of RBM19 gene (PMID 20938992)
- [1,2-Dimethylhydrazine co-treated with Folic Acid] results in increased expression of RBM28 mRNA (PMID 22206623)
- [Methionine deficiency co-treated with Choline deficiency co-treated with Folic Acid deficiency] results in increased expression of RBM3 mRNA (PMID 20938992)
- Folic Acid inhibits the reaction [1,2-Dimethylhydrazine results in decreased expression of RBM39 mRNA] (PMID 22206623)
- [1,2-Dimethylhydrazine co-treated with Folic Acid] results in decreased expression of RBM4 mRNA (PMID 22206623)
- [Methionine deficiency co-treated with Choline deficiency co-treated with Folic Acid deficiency] results in decreased methylation of RBM6 gene (PMID 20938992)
- [Methionine deficiency co-treated with Choline deficiency co-treated with Folic Acid deficiency] results in increased methylation of RBMS1 gene (PMID 20938992)
- [Methionine deficiency co-treated with Choline deficiency co-treated with Folic Acid deficiency] results in increased expression of RBMS3 mRNA (PMID 20938992)
- [Methionine deficiency co-treated with Choline deficiency co-treated with Folic Acid deficiency] results in decreased methylation of RBMX gene (PMID 20938992)
- [Methionine deficiency co-treated with Choline deficiency co-treated with Folic Acid deficiency] results in decreased methylation of and results in increased expression of RBMX2 (PMID 20938992)
- [Methionine deficiency co-treated with Choline deficiency co-treated with Folic Acid deficiency] results in decreased methylation of RBMX2 gene (PMID 20938992)
- [Methionine deficiency co-treated with Choline deficiency co-treated with Folic Acid deficiency] results in increased expression of RBMX2 mRNA (PMID 20938992)
- [1,2-Dimethylhydrazine co-treated with Folic Acid] results in decreased expression of RBMXL1 mRNA (PMID 22206623)
- Folic Acid inhibits the reaction [1,2-Dimethylhydrazine results in increased expression of RBP1 mRNA] (PMID 22206623)
- [Methionine deficiency co-treated with Choline deficiency co-treated with Folic Acid deficiency] results in increased expression of RBP1 mRNA (PMID 20938992)
- [Methionine deficiency co-treated with Choline deficiency co-treated with Folic Acid deficiency] results in decreased methylation of RBP4 gene (PMID 20938992)
- [1,2-Dimethylhydrazine co-treated with Folic Acid] results in decreased expression of RBPJ mRNA (PMID 22206623)
- [1,2-Dimethylhydrazine co-treated with Folic Acid] results in increased expression of RBPMS2 mRNA (PMID 22206623)
- [1,2-Dimethylhydrazine co-treated with Folic Acid] results in increased expression of RBSN mRNA (PMID 22206623)
- [1,2-Dimethylhydrazine co-treated with Folic Acid] results in decreased expression of RBX1 mRNA (PMID 22206623)
- Folic Acid inhibits the reaction [1,2-Dimethylhydrazine results in increased expression of RC3H1 mRNA] (PMID 22206623)
- [1,2-Dimethylhydrazine co-treated with Folic Acid] results in increased expression of RCAN1 mRNA (PMID 22206623)
- [Methionine deficiency co-treated with Choline deficiency co-treated with Folic Acid deficiency] results in decreased expression of RCAN1 mRNA (PMID 20938992)
- [Methionine deficiency co-treated with Choline deficiency co-treated with Folic Acid deficiency] results in decreased methylation of RCAN1 gene (PMID 20938992)
- [Methionine deficiency co-treated with Choline deficiency co-treated with Folic Acid deficiency] results in decreased expression of RCAN2 mRNA (PMID 20938992)
- [Methionine deficiency co-treated with Choline deficiency co-treated with Folic Acid deficiency] results in increased expression of RCAN3 mRNA (PMID 20938992)
- [1,2-Dimethylhydrazine co-treated with Folic Acid] results in decreased expression of RCBTB1 mRNA (PMID 22206623)
- [1,2-Dimethylhydrazine co-treated with Folic Acid] results in decreased expression of RCBTB2 mRNA (PMID 22206623)
- [Methionine deficiency co-treated with Choline deficiency co-treated with Folic Acid deficiency] results in increased expression of RCBTB2 mRNA (PMID 20938992)
- [Methionine deficiency co-treated with Choline deficiency co-treated with Folic Acid deficiency] results in increased methylation of RCC1 gene (PMID 20938992)
- [1,2-Dimethylhydrazine co-treated with Folic Acid] results in decreased expression of RCC2 mRNA (PMID 22206623)
- [1,2-Dimethylhydrazine co-treated with Folic Acid] results in decreased expression of RCE1 mRNA (PMID 22206623)
- [Methionine deficiency co-treated with Choline deficiency co-treated with Folic Acid deficiency] results in decreased methylation of RCHY1 gene (PMID 20938992)
- [Methionine deficiency co-treated with Choline deficiency co-treated with Folic Acid deficiency] results in increased methylation of RCN2 gene (PMID 20938992)
- [Methionine deficiency co-treated with Choline deficiency co-treated with Folic Acid deficiency] results in decreased expression of RDH10 mRNA (PMID 20938992)
- [1,2-Dimethylhydrazine co-treated with Folic Acid] results in decreased expression of RDH11 mRNA (PMID 22206623)
- [1,2-Dimethylhydrazine co-treated with Folic Acid] results in decreased expression of RDH14 mRNA (PMID 22206623)
- [1,2-Dimethylhydrazine co-treated with Folic Acid] results in increased expression of RDX mRNA (PMID 22206623)
- [1,2-Dimethylhydrazine co-treated with Folic Acid] results in increased expression of REEP1 mRNA (PMID 22206623)
- [Methionine deficiency co-treated with Choline deficiency co-treated with Folic Acid deficiency] results in increased expression of REEP2 mRNA (PMID 20938992)
- Folic Acid inhibits the reaction [1,2-Dimethylhydrazine results in decreased expression of REEP3 mRNA] (PMID 22206623)
- [1,2-Dimethylhydrazine co-treated with Folic Acid] results in decreased expression of REEP4 mRNA (PMID 22206623)
- [1,2-Dimethylhydrazine co-treated with Folic Acid] results in decreased expression of REEP5 mRNA (PMID 22206623)
- [Methionine deficiency co-treated with Choline deficiency co-treated with Folic Acid deficiency] results in increased expression of REEP5 mRNA (PMID 20938992)
- [1,2-Dimethylhydrazine co-treated with Folic Acid] results in decreased expression of REEP6 mRNA (PMID 22206623)
- [1,2-Dimethylhydrazine co-treated with Folic Acid] results in increased expression of RELA mRNA (PMID 22206623)
- [Folic Acid co-treated with Sodium Bicarbonate] results in increased expression of and affects the localization of RELA protein (PMID 25559736)
- [Folic Acid co-treated with Sodium Bicarbonate] results in increased expression of RELA mRNA (PMID 25559736)
- Folic Acid inhibits the reaction [Lipopolysaccharides affects the localization of RELA protein] (PMID 21528358)
- Folic Acid inhibits the reaction [sodium arsenite results in increased phosphorylation of and affects the localization of RELA protein] (PMID 39720976)
- Folic Acid results in increased expression of and results in increased phosphorylation of RELA protein (PMID 34619300)
- [Methionine deficiency co-treated with Choline deficiency co-treated with Folic Acid deficiency] results in decreased methylation of RELA gene (PMID 20938992)
- nilotinib inhibits the reaction [Folic Acid results in increased expression of RELA protein] (PMID 31593741)
- pyrrolidine dithiocarbamic acid inhibits the reaction [[Folic Acid co-treated with Sodium Bicarbonate] results in increased expression of and affects the localization of RELA protein] (PMID 25559736)
- pyrrolidine dithiocarbamic acid inhibits the reaction [[Folic Acid co-treated with Sodium Bicarbonate] results in increased expression of RELA mRNA] (PMID 25559736)
- Trimetazidine inhibits the reaction [Folic Acid results in increased expression of RELA protein] (PMID 35191561)
- [1,2-Dimethylhydrazine co-treated with Folic Acid] results in decreased expression of RELL1 mRNA (PMID 22206623)
- [Methionine deficiency co-treated with Choline deficiency co-treated with Folic Acid deficiency] results in decreased methylation of RELT gene (PMID 20938992)
- [Methionine deficiency co-treated with Choline deficiency co-treated with Folic Acid deficiency] results in increased expression of REN1 mRNA (PMID 20938992)
- [1,2-Dimethylhydrazine co-treated with Folic Acid] results in decreased expression of RER1 mRNA (PMID 22206623)
- [Methionine deficiency co-treated with Choline deficiency co-treated with Folic Acid deficiency] results in increased expression of RERG mRNA (PMID 20938992)
- [1,2-Dimethylhydrazine co-treated with Folic Acid] results in decreased expression of RESP18 mRNA (PMID 22206623)
- [Methionine deficiency co-treated with Choline deficiency co-treated with Folic Acid deficiency] results in increased expression of RETNLG mRNA (PMID 20938992)
- [1,2-Dimethylhydrazine co-treated with Folic Acid] results in decreased expression of RETREG2 mRNA (PMID 22206623)
- Folic Acid inhibits the reaction [1,2-Dimethylhydrazine results in decreased expression of REV3L mRNA] (PMID 22206623)
- [1,2-Dimethylhydrazine co-treated with Folic Acid] results in decreased expression of REX1BD mRNA (PMID 22206623)
- [1,2-Dimethylhydrazine co-treated with Folic Acid] results in decreased expression of REXO2 mRNA (PMID 22206623)
- [1,2-Dimethylhydrazine co-treated with Folic Acid] results in decreased expression of RFC1 mRNA (PMID 22206623)
- [1,2-Dimethylhydrazine co-treated with Folic Acid] results in decreased expression of RFC2 mRNA (PMID 22206623)
- [1,2-Dimethylhydrazine co-treated with Folic Acid] results in decreased expression of RFC4 mRNA (PMID 22206623)
- [1,2-Dimethylhydrazine co-treated with Folic Acid] results in decreased expression of RFC5 mRNA (PMID 22206623)
- [1,2-Dimethylhydrazine co-treated with Folic Acid] results in decreased expression of RFWD3 mRNA (PMID 22206623)
- [Methionine deficiency co-treated with Choline deficiency co-treated with Folic Acid deficiency] results in decreased methylation of RFX1 gene (PMID 20938992)
- [Methionine deficiency co-treated with Choline deficiency co-treated with Folic Acid deficiency] results in decreased methylation of RFX2 gene (PMID 20938992)
- [Methionine co-treated with Choline co-treated with Folic Acid co-treated with Betaine co-treated with Vitamin B 12 co-treated with Zinc] results in decreased expression of RFX4 mRNA (PMID 33549593)
- [Methionine deficiency co-treated with Choline deficiency co-treated with Folic Acid deficiency] results in decreased expression of RFX4 mRNA (PMID 20938992)
- [1,2-Dimethylhydrazine co-treated with Folic Acid] results in decreased expression of RFXANK mRNA (PMID 22206623)
- [1,2-Dimethylhydrazine co-treated with Folic Acid] results in decreased expression of RGCC mRNA (PMID 22206623)
- Folic Acid inhibits the reaction [1,2-Dimethylhydrazine results in increased expression of RGL2 mRNA] (PMID 22206623)
- [Methionine deficiency co-treated with Choline deficiency co-treated with Folic Acid deficiency] results in decreased methylation of RGL2 gene (PMID 20938992)
- [1,2-Dimethylhydrazine co-treated with Folic Acid] results in decreased expression of RGMB mRNA (PMID 22206623)
- [Methionine deficiency co-treated with Choline deficiency co-treated with Folic Acid deficiency] results in increased methylation of RGMB gene (PMID 20938992)
- [1,2-Dimethylhydrazine co-treated with Folic Acid] results in decreased expression of RGP1 mRNA (PMID 22206623)
- [Methionine deficiency co-treated with Choline deficiency co-treated with Folic Acid deficiency] results in increased expression of RGS1 mRNA (PMID 20938992)
- [Methionine deficiency co-treated with Choline deficiency co-treated with Folic Acid deficiency] results in increased expression of RGS10 mRNA (PMID 20938992)
- [1,2-Dimethylhydrazine co-treated with Folic Acid] results in increased expression of RGS11 mRNA (PMID 22206623)
- [Methionine deficiency co-treated with Choline deficiency co-treated with Folic Acid deficiency] results in increased expression of RGS14 mRNA (PMID 20938992)
- [Methionine co-treated with Choline co-treated with Folic Acid co-treated with Betaine co-treated with Vitamin B 12 co-treated with Zinc] results in decreased expression of RGS16 mRNA (PMID 33549593)
- Folic Acid inhibits the reaction [1,2-Dimethylhydrazine results in decreased expression of RGS17 mRNA] (PMID 22206623)
- [Methionine deficiency co-treated with Choline deficiency co-treated with Folic Acid deficiency] results in increased expression of RGS17 mRNA (PMID 20938992)
- [Methionine deficiency co-treated with Choline deficiency co-treated with Folic Acid deficiency] results in increased expression of RGS18 mRNA (PMID 20938992)
- [Methionine deficiency co-treated with Choline deficiency co-treated with Folic Acid deficiency] results in increased expression of RGS19 mRNA (PMID 20938992)
- [Methionine deficiency co-treated with Choline deficiency co-treated with Folic Acid deficiency] results in increased expression of RGS2 mRNA (PMID 20938992)
- [1,2-Dimethylhydrazine co-treated with Folic Acid] results in decreased expression of RHBDD3 mRNA (PMID 22206623)
- [Methionine deficiency co-treated with Choline deficiency co-treated with Folic Acid deficiency] results in increased expression of RHBG mRNA (PMID 20938992)
- [Methionine deficiency co-treated with Choline deficiency co-treated with Folic Acid deficiency] results in decreased methylation of RHEB gene (PMID 20938992)
- [Methionine deficiency co-treated with Choline deficiency co-treated with Folic Acid deficiency] results in increased expression of RHEBL1 mRNA (PMID 20938992)
- [Methionine deficiency co-treated with Choline deficiency co-treated with Folic Acid deficiency] results in increased methylation of RHEBL1 gene (PMID 20938992)
- [1,2-Dimethylhydrazine co-treated with Folic Acid] results in decreased expression of RHOA mRNA (PMID 22206623)
- [1,2-Dimethylhydrazine co-treated with Folic Acid] results in decreased expression of RHOB mRNA (PMID 22206623)
- [Methionine deficiency co-treated with Choline deficiency co-treated with Folic Acid deficiency] results in decreased expression of RHOBTB2 mRNA (PMID 20938992)
- [1,2-Dimethylhydrazine co-treated with Folic Acid] results in decreased expression of RHOC mRNA (PMID 22206623)
- [Methionine deficiency co-treated with Choline deficiency co-treated with Folic Acid deficiency] results in increased expression of RHOC mRNA (PMID 20938992)
- [Methionine deficiency co-treated with Choline deficiency co-treated with Folic Acid deficiency] results in increased expression of RHOH mRNA (PMID 20938992)
- [Methionine deficiency co-treated with Choline deficiency co-treated with Folic Acid deficiency] results in increased expression of RHOJ mRNA (PMID 20938992)
- [Methionine deficiency co-treated with Choline deficiency co-treated with Folic Acid deficiency] results in decreased methylation of RHOT1 gene (PMID 20938992)
- [1,2-Dimethylhydrazine co-treated with Folic Acid] results in decreased expression of RHPN2 mRNA (PMID 22206623)
- [Methionine deficiency co-treated with Choline deficiency co-treated with Folic Acid deficiency] results in increased expression of RIAN mRNA (PMID 20938992)
- [Methionine deficiency co-treated with Choline deficiency co-treated with Folic Acid deficiency] results in decreased methylation of RIC8A gene (PMID 20938992)
- [1,2-Dimethylhydrazine co-treated with Folic Acid] results in decreased expression of RIC8B mRNA (PMID 22206623)
- [1,2-Dimethylhydrazine co-treated with Folic Acid] results in decreased expression of RIDA mRNA (PMID 22206623)
- Folic Acid inhibits the reaction [1,2-Dimethylhydrazine results in decreased expression of RIF1 mRNA] (PMID 22206623)
- [1,2-Dimethylhydrazine co-treated with Folic Acid] results in increased expression of RIGI mRNA (PMID 22206623)
- Folic Acid inhibits the reaction [1,2-Dimethylhydrazine results in increased expression of RILPL2 mRNA] (PMID 22206623)
- [Methionine deficiency co-treated with Choline deficiency co-treated with Folic Acid deficiency] results in increased methylation of RIMS4 gene (PMID 20938992)
- [Methionine deficiency co-treated with Choline deficiency co-treated with Folic Acid deficiency] results in increased expression of RIN1 mRNA (PMID 20938992)
- [Methionine deficiency co-treated with Choline deficiency co-treated with Folic Acid deficiency] results in decreased methylation of RIN2 gene (PMID 20938992)
- [Methionine deficiency co-treated with Choline deficiency co-treated with Folic Acid deficiency] results in increased methylation of RIN3 gene (PMID 20938992)
- [Methionine deficiency co-treated with Choline deficiency co-treated with Folic Acid deficiency] results in decreased expression of RINT1 mRNA (PMID 20938992)
- [Methionine deficiency co-treated with Choline deficiency co-treated with Folic Acid deficiency] results in increased methylation of RINT1 gene (PMID 20938992)
- [1,2-Dimethylhydrazine co-treated with Folic Acid] results in decreased expression of RIOK2 mRNA (PMID 22206623)
- [1,2-Dimethylhydrazine co-treated with Folic Acid] results in decreased expression of RIOK3 mRNA (PMID 22206623)
- [1,2-Dimethylhydrazine co-treated with Folic Acid] results in decreased expression of RIOX2 mRNA (PMID 22206623)
- [1,2-Dimethylhydrazine co-treated with Folic Acid] results in decreased expression of RIPK3 mRNA (PMID 22206623)
- [Methionine deficiency co-treated with Choline deficiency co-treated with Folic Acid deficiency] results in increased methylation of RIPK4 gene (PMID 20938992)
- [Methionine deficiency co-treated with Choline deficiency co-treated with Folic Acid deficiency] results in decreased methylation of RIPPLY2 gene (PMID 20938992)
- [Methionine deficiency co-treated with Choline deficiency co-treated with Folic Acid deficiency] results in increased methylation of RIPPLY3 gene (PMID 20938992)
- [Methionine deficiency co-treated with Choline deficiency co-treated with Folic Acid deficiency] results in increased methylation of RLIM gene (PMID 20938992)
- [1,2-Dimethylhydrazine co-treated with Folic Acid] results in decreased expression of RMDN1 mRNA (PMID 22206623)
- [Methionine deficiency co-treated with Choline deficiency co-treated with Folic Acid deficiency] results in decreased methylation of RMI1 gene (PMID 20938992)
- [1,2-Dimethylhydrazine co-treated with Folic Acid] results in increased expression of RMRP mRNA (PMID 22206623)
